Schoeberl2002 - EGF MAPK (BioModels BIOMD0000000019)

Organism: Homo sapiens
Publication: PMID 11923843
Annotated as: Reactome REACT_9417.3, GO:0007173, GO:0007265, GO:0000165

Schoeberl2002 - EGF MAPK
Computational model that offers an integrated quantitative, dynamic, and topological representation of intracellular signal networks, based on known components of epidermal growth factor (EGF) receptor signal pathways.
The initial model was constructed by Ken Lau from the MATLAB source code.
This model is described in the article:
Computational modeling of the dynamics of the MAP kinase cascade activated by surface and internalized EGF receptors.
Schoeberl B, Eichler-Jonsson C, Gilles ED, Müller G
Nat. Biotechnol. 2002 Apr; 20(4): 370-375
Abstract:
We present a computational model that offers an integrated quantitative, dynamic, and topological representation of intracellular signal networks, based on known components of epidermal growth factor (EGF) receptor signal pathways. The model provides insight into signal-response relationships between the binding of EGF to its receptor at the cell surface and the activation of downstream proteins in the signaling cascade. It shows that EGF-induced responses are remarkably stable over a 100-fold range of ligand concentration and that the critical parameter in determining signal efficacy is the initial velocity of receptor activation. The predictions of the model agree well with experimental analysis of the effect of EGF on two downstream responses, phosphorylation of ERK-1/2 and expression of the target gene, c-fos.
This model does not exactly reproduce the results given in the original publication. It has, though, the same reaction graph and gives very similar time courses for the conditions depicted in the article.
Several corrections were applied to the parameters described in the paper's supplementary materials. Some parameter names were replaced by the corresponding identical ones: k(r)26 by k(r)18, k(r)27 by k(r)19, k(r)30 by k(r)20, k(r)38 by k(r)24, k(r)39 by k(r)37, k(r)46 by k(r)44, k51 by k49, k(r)54 by k(r)52 and k62 by k62. In particular the parameter values described in the column "remark" of supplementary table 1 override the values explicitely written in the numerical columns:
name in suppl. value used in model value used remarks
kr16 0.055 0.275
k30 7.9e6 2.1e6 as k20
kr30 0.3 0.4 as kr24
k38 3e7 1e7 as k20
kr38 0.055 0.55 as kr24
k52 1.1e5 5.34e7
k5 was used for v116, v119, v122 and v125 in addition of v107, v110 and v113 as listed in the legend of supplementary figure 2. k5 is calculated using th eformula from the matlab file not given in the supplements.
All rate constants were rescaled to minutes (k[min] = 60*k[sec]) and all second order rate constants additionally to molecules/cell with a cell volume of 1 picolitre (k[molecs/cell] = k[M]/(Vc*Na), with Vc=1e-12 l and Na = 6e23).
The association constant of internalized EGF was rescaled to molecules/endosome using an endosomal volume of 4.3 al (= 4.3*10 -18 litre).
The extracellular EGF concentration was converted to molecules per picolitre with a MW of 6045 Da.
[ng/ml] [numb/pl]
50 4962
0.5 49.6
0.125 12.4
With the initial conditions given in the paper, the results could not be reproduced at all. Therefore the initial conditions used in the MATLAB file were adopted for SHC (1.01 * 10 5 instead of 1.01 * 10 6 ) and Ras_GDP. (7.2 * 10 4 instead of 1.14 * 10 7 )

Compartments: extracellular volume (size 1) GO:0005615; cytoplasm (size 1) GO:0005737; endosomal volume (size 4.3e-06) GO:0005768

Species
- EGF: symbol x1; in extracellular volume; initial 4962; fixed. 4962 molecules correspond roughly to 50 ng/ml, concentration used throughout the article (MW~6045 Da, vol=1e-12l)
- EGFR: symbol x2; in extracellular volume; initial 50000
- EGF-EGFR: symbol x3; in cytoplasm; initial 0; Reactome REACT_9893; UniProt P01133 EGF; UniProt P00533 EGFR
- EGF-EGFR^2: symbol x4; in cytoplasm; initial 0; Reactome REACT_9820; UniProt P01133 EGF; UniProt P00533 EGFR
- EGF-EGFR*^2: symbol x5; in cytoplasm; initial 0; KEGG C00562; UniProt P00533 EGFR; UniProt P01133 EGF
- EGFRi: symbol x6; in cytoplasm; initial 0; UniProt P00533 EGFR
- EGF-EGFR*^2-GAP-Grb2-Prot: symbol x7; in cytoplasm; initial 0; UniProt P20936 RASA1; UniProt P62993 GRB2; UniProt P00533 EGFR; UniProt P01133 EGF; GO:0030119
- EGF-EGFRi*^2: symbol x8; in cytoplasm; initial 0; UniProt P00533 EGFR; UniProt P01133 EGF
- Proti: symbol x9; in cytoplasm; initial 0; GO:0030119
- EGF-EGFRi: symbol x10; in cytoplasm; initial 0; UniProt P01133 EGF; UniProt P00533 EGFR
- EGF-EGFRi^2: symbol x11; in cytoplasm; initial 0
- Prot: symbol x12; in cytoplasm; initial 81000
- EGFideg: symbol x13; in endosomal volume; initial 0
- GAP: symbol x14; in cytoplasm; initial 12000; InterPro IPR001936; UniProt P20936 RASA1
- EGF-EGFR*^2-GAP: symbol x15; in endosomal volume; initial 0
- EGFi: symbol x16; in cytoplasm; initial 0
- EGF-EGFRi*^2-GAP: symbol x17; in cytoplasm; initial 0
- EGF-EGFRi*^2-GAP-Grb2: symbol x18; in cytoplasm; initial 0
- EGF-EGFRi*^2-GAP-Grb2-Sos: symbol x19; in cytoplasm; initial 0
- EGF-EGFRi*^2-GAP-Grb2-Sos-Ras-GDP: symbol x20; in cytoplasm; initial 0
- EGF-EGFRi*^2-GAP-Grb2-Sos-Ras-GTP: symbol x21; in cytoplasm; initial 0
- Grb2: symbol x22; in cytoplasm; initial 11000; UniProt P62993 GRB2
- EGF-EGFR*^2-GAP-Grb2: symbol x23; in cytoplasm; initial 0
- Sos: symbol x24; in cytoplasm; initial 26300; UniProt Q07889 SOS1
- EGF-EGFR*^2-GAP-Grb2-Sos: symbol x25; in cytoplasm; initial 0
- Ras-GDP: symbol x26; in cytoplasm; initial 72000; CHEBI:17552; UniProt P01112 HRAS
- EGF-EGFR*^2-GAP-Grb2-Sos-Ras-GDP: symbol x27; in cytoplasm; initial 0
- Ras-GTP: symbol x28; in cytoplasm; initial 0; CHEBI:15996; UniProt P01112 HRAS
- EGF-EGFR*^2-GAP-Grb2-Sos-Ras-GTP: symbol x29; in cytoplasm; initial 0
- Grb2-Sos: symbol x30; in cytoplasm; initial 40000
- Shc: symbol x31; in cytoplasm; initial 101000; UniProt P98077 SHC2
- EGF-EGFR*^2-GAP-Shc: symbol x32; in cytoplasm; initial 0
- EGF-EGFR*^2-GAP-Shc*: symbol x33; in cytoplasm; initial 0
- EGF-EGFR*^2-GAP-Shc*-Grb2: symbol x34; in cytoplasm; initial 0
- EGF-EGFR*^2-GAP-Shc*-Grb2-Sos: symbol x35; in cytoplasm; initial 0
- EGF-EGFR*^2-GAP-Shc*-Grb2-Sos-Ras-GDP: symbol x36; in cytoplasm; initial 0
- EGF-EGFR*^2-GAP-Shc*-Grb2-Sos-Ras-GTP: symbol x37; in cytoplasm; initial 0
- Shc*-Grb2-Sos: symbol x38; in cytoplasm; initial 0
- Shc*-Grb2: symbol x39; in cytoplasm; initial 0
- Shc*: symbol x40; in cytoplasm; initial 0
- Raf: symbol x41; in cytoplasm; initial 40000; UniProt P04049 RAF1
- Raf-Ras-GTP: symbol x42; in cytoplasm; initial 0
- Ras-GTP*: symbol x43; in cytoplasm; initial 0
- Phosphotase1: symbol x44; in cytoplasm; initial 40000
- Raf*: symbol x45; in cytoplasm; initial 0
- Raf*-P'ase: symbol x46; in cytoplasm; initial 0
- MEK: symbol x47; in cytoplasm; initial 2.2e+07; UniProt Q02750 MAP2K1; UniProt A4QPA9
- MEK-Raf*: symbol x48; in cytoplasm; initial 0
- MEK-P: symbol x49; in cytoplasm; initial 0; UniProt Q02750 MAP2K1; UniProt A4QPA9; KEGG C00562
- MEK-P-Raf*: symbol x50; in cytoplasm; initial 0
- MEK-PP: symbol x51; in cytoplasm; initial 0
- MEK-PP-P'ase2: symbol x52; in cytoplasm; initial 0
- Phosphatase2: symbol x53; in cytoplasm; initial 40000
- MEK-P-P'ase2: symbol x54; in cytoplasm; initial 0
- ERK: symbol x55; in cytoplasm; initial 2.1e+07; UniProt P28482 MAPK1
- ERK-MEK-PP: symbol x56; in cytoplasm; initial 0
- ERK-P: symbol x57; in cytoplasm; initial 0
- ERK-P-MEK-PP: symbol x58; in cytoplasm; initial 0
- ERK-PP: symbol x59; in cytoplasm; initial 0
- Phosphotase3: symbol x60; in cytoplasm; initial 1e+07
- ERK-PP-P'ase3: symbol x61; in cytoplasm; initial 0
- ERK-P-P'ase3: symbol x62; in cytoplasm; initial 0
- EGF-EGFRi*^2-GAP-Shc: symbol x63; in cytoplasm; initial 0
- EGF-EGFRi*^2-GAP-Shc*: symbol x64; in cytoplasm; initial 0
- EGF-EGFRi*^2-GAP-Shc*-Grb2: symbol x65; in cytoplasm; initial 0
- EGF-EGFRi*^2-GAP-Shc*-Grb2-Sos: symbol x66; in cytoplasm; initial 0
- EGF-EGFRi*^2-GAP-Shc*-Grb2-Sos-Ras-GDP: symbol x67; in cytoplasm; initial 0
- EGF-EGFRi*^2-GAP-Shc*-Grb2-Sos-Ras-GTP: symbol x68; in cytoplasm; initial 0
- Rasi-GTP: symbol x69; in cytoplasm; initial 0
- Rafi-Rasi-GTP: symbol x70; in cytoplasm; initial 0
- Rasi-GTP*: symbol x71; in cytoplasm; initial 0
- Rafi*: symbol x72; in cytoplasm; initial 0
- Rafi*-P'ase: symbol x73; in cytoplasm; initial 0
- MEKi-Rafi*: symbol x74; in cytoplasm; initial 0
- MEKi-P: symbol x75; in cytoplasm; initial 0
- MEKi-P-Rafi*: symbol x76; in cytoplasm; initial 0
- MEKi-PP: symbol x77; in cytoplasm; initial 0
- MEKi-PP-P'ase2i: symbol x78; in cytoplasm; initial 0
- MEKi-P-P'ase2i: symbol x79; in cytoplasm; initial 0
- ERKi-MEKi-PP: symbol x80; in cytoplasm; initial 0
- ERKi-P: symbol x81; in cytoplasm; initial 0
- ERKi-P-MEKi-PP: symbol x82; in cytoplasm; initial 0
- ERKi-PP: symbol x83; in cytoplasm; initial 0
- ERKi-PP-P'ase3i: symbol x84; in cytoplasm; initial 0
- ERKi-P-P'ase3i: symbol x85; in cytoplasm; initial 0
- EGFRideg: symbol x86; in cytoplasm; initial 0
- EGF-EGFRi*^2deg: symbol x87; in cytoplasm; initial 0
- EGF-EGFR*^2-GAP-Grb2-Sos-Prot: symbol x88; in cytoplasm; initial 0
- EGF-EGFR*^2-GAP-Grb2-Sos-Ras-GDP-Prot: symbol x89; in cytoplasm; initial 0
- EGF-EGFR*^2-GAP-Grb2-Sos-Ras-GTP-Prot: symbol x90; in cytoplasm; initial 0
- EGF-EGFR*^2-GAP-Shc*-Grb2-Prot: symbol x91; in cytoplasm; initial 0
- EGF-EGFR*^2-GAP-Shc*-Grb2-Sos-Prot: symbol x92; in cytoplasm; initial 0
- EGF-EGFR*^2-GAP-Shc*-Grb2-Sos-Ras-GDP-Prot: symbol x93; in cytoplasm; initial 0
- EGF-EGFR*^2-GAP-Shc*-Grb2-Sos-Ras-GTP-Prot: symbol x94; in cytoplasm; initial 0
- t_Raf*: symbol Raf_act; in cytoplasm; initial 0; fixed
- t_Ras_GTP: symbol Ras_GTP; in cytoplasm; initial 0; fixed
- t_MEK_PP: symbol MEK_PP; in cytoplasm; initial 0; fixed
- t_ERK_PP: symbol ERK_PP; in cytoplasm; initial 0; fixed
- t_SHC_P_t: symbol SHC_P_t; in cytoplasm; initial 0; fixed
- t_EGF_EGFR*: symbol EGF_EGFR_act; in cytoplasm; initial 0; fixed

Reactions
1. v1: EGF + EGFR <=> EGF-EGFR
   rate = k1 * x1 * x2 - kr1 * x3
   GO:0005154, GO:0048408, Reactome REACT_9481
2. v2: 2 EGF-EGFR <=> EGF-EGFR^2
   rate = k2 * x3 * x3 - kr2 * x4
   GO:0007171, GO:0046983, Reactome REACT_9397
3. v3: EGF-EGFR^2 <=> EGF-EGFR*^2
   rate = k3 * x4 - kr3 * x5
   GO:0007171, GO:0046777, GO:0004713, Reactome REACT_9388
4. v4: EGF-EGFR*^2-GAP-Grb2 + Prot <=> EGF-EGFR*^2-GAP-Grb2-Prot
   rate = k4 * x23 * x12 - kr4 * x7
5. v5: EGF-EGFR*^2-GAP-Grb2-Prot <=> EGF-EGFRi*^2-GAP-Grb2 + Proti
   rate = k5 * x7
6. v6: EGFR <=> EGFRi
   rate = k6 * x2 - kr6 * x6
   GO:0031623
7. v7: EGF-EGFR*^2 => EGF-EGFRi*^2
   rate = k7 * x5
   GO:0031623
8. v8: EGF-EGFR*^2 + GAP <=> EGF-EGFR*^2-GAP
   rate = k8 * x5 * x14 - kr8 * x15
9. v9: EGF-EGFR*^2-GAP-Grb2 => EGF-EGFRi*^2-GAP-Grb2
   rate = k7 * x23
10. v10: EGFRi + EGFi <=> EGF-EGFRi
   rate = k10 * x6 * x16 - kr10 * x10
   GO:0031623
11. v11: 2 EGF-EGFRi <=> EGF-EGFRi^2
   rate = k2 * x10 * x10 - kr2 * x11
12. v12: EGF-EGFRi^2 <=> EGF-EGFRi*^2
   rate = k3 * x11 - kr3 * x8
13. v13: (nothing) => EGFR
   rate = k13
14. v14: EGF-EGFRi*^2 + GAP <=> EGF-EGFRi*^2-GAP
   rate = k14 * x8 * x14 - kr14 * x17
15. v15: Proti => Prot
   rate = k15 * x9
16. v16: Grb2 + EGF-EGFR*^2-GAP <=> EGF-EGFR*^2-GAP-Grb2
   rate = k16 * x22 * x15 - kr16 * x23
17. v17: Sos + EGF-EGFR*^2-GAP-Grb2 <=> EGF-EGFR*^2-GAP-Grb2-Sos
   rate = k17 * x24 * x23 - kr17 * x25
18. v18: Ras-GDP + EGF-EGFR*^2-GAP-Grb2-Sos <=> EGF-EGFR*^2-GAP-Grb2-Sos-Ras-GDP
   rate = k18 * x26 * x25 - kr18 * x27
19. v19: EGF-EGFR*^2-GAP-Grb2-Sos-Ras-GDP <=> Ras-GTP + EGF-EGFR*^2-GAP-Grb2-Sos
   rate = k19 * x27 - kr19 * x28 * x25
20. v20: EGF-EGFR*^2-GAP-Grb2-Sos + Ras-GTP* <=> EGF-EGFR*^2-GAP-Grb2-Sos-Ras-GTP
   rate = k20 * x25 * x43 - kr20 * x29
21. v21: EGF-EGFR*^2-GAP-Grb2-Sos-Ras-GTP <=> EGF-EGFR*^2-GAP-Grb2-Sos + Ras-GDP
   rate = k21 * x29 - kr21 * x25 * x26
22. v22: Shc + EGF-EGFR*^2-GAP <=> EGF-EGFR*^2-GAP-Shc
   rate = k22 * x31 * x15 - kr22 * x32
23. v23: EGF-EGFR*^2-GAP-Shc <=> EGF-EGFR*^2-GAP-Shc*
   rate = k23 * x32 - kr23 * x33
24. v24: Grb2 + EGF-EGFR*^2-GAP-Shc* <=> EGF-EGFR*^2-GAP-Shc*-Grb2
   rate = k24 * x22 * x33 - kr24 * x34
25. v25: Sos + EGF-EGFR*^2-GAP-Shc*-Grb2 <=> EGF-EGFR*^2-GAP-Shc*-Grb2-Sos
   rate = k25 * x24 * x34 - kr25 * x35
26. v26: Ras-GDP + EGF-EGFR*^2-GAP-Shc*-Grb2-Sos <=> EGF-EGFR*^2-GAP-Shc*-Grb2-Sos-Ras-GDP
   rate = k18 * x26 * x35 - kr18 * x36
27. v27: EGF-EGFR*^2-GAP-Shc*-Grb2-Sos-Ras-GDP <=> EGF-EGFR*^2-GAP-Shc*-Grb2-Sos + Ras-GTP
   rate = k19 * x36 - kr19 * x35 * x28
28. v28: Ras-GTP + Raf <=> Raf-Ras-GTP
   rate = k28 * x28 * x41 - kr28 * x42
29. v29: Raf-Ras-GTP <=> Ras-GTP* + Raf*
   rate = k29 * x42 - kr29 * x43 * x45
30. v30: EGF-EGFR*^2-GAP-Shc*-Grb2-Sos + Ras-GTP* <=> EGF-EGFR*^2-GAP-Shc*-Grb2-Sos-Ras-GTP
   rate = k20 * x35 * x43 - kr20 * x37
31. v31: EGF-EGFR*^2-GAP-Shc*-Grb2-Sos-Ras-GTP <=> EGF-EGFR*^2-GAP-Shc*-Grb2-Sos + Ras-GDP
   rate = k21 * x37 - kr21 * x35 * x26
32. v32: EGF-EGFR*^2-GAP-Shc*-Grb2-Sos <=> EGF-EGFR*^2-GAP + Shc*-Grb2-Sos
   rate = k32 * x35 - kr32 * x15 * x38
33. v33: Shc*-Grb2-Sos <=> Shc* + Grb2-Sos
   rate = k33 * x38 - kr33 * x40 * x30
34. v34: EGF-EGFR*^2-GAP-Grb2-Sos <=> EGF-EGFR*^2-GAP + Grb2-Sos
   rate = k34 * x25 - kr34 * x15 * x30
35. v35: Grb2-Sos <=> Sos + Grb2
   rate = k35 * x30 - kr35 * x24 * x22
36. v36: Shc* => Shc
   rate = Vm36 * x40 / (Km36 + x40)
37. v37: EGF-EGFR*^2-GAP-Shc* <=> EGF-EGFR*^2-GAP + Shc*
   rate = k37 * x33 - kr37 * x15 * x40
38. v38: Grb2 + Shc* <=> Shc*-Grb2
   rate = k24 * x22 * x40 - kr24 * x39
39. v39: EGF-EGFR*^2-GAP-Shc*-Grb2 <=> EGF-EGFR*^2-GAP + Shc*-Grb2
   rate = k37 * x34 - kr37 * x15 * x39
40. v40: Sos + Shc*-Grb2 <=> Shc*-Grb2-Sos
   rate = k40 * x24 * x39 - kr40 * x38
41. v41: Grb2-Sos + EGF-EGFR*^2-GAP-Shc* <=> EGF-EGFR*^2-GAP-Shc*-Grb2-Sos
   rate = k41 * x30 * x33 - kr41 * x35
42. v42: Phosphotase1 + Raf* <=> Raf*-P'ase
   rate = k42 * x44 * x45 - kr42 * x46
43. v43: Raf*-P'ase <=> Raf + Phosphotase1
   rate = k43 * x46
44. v44: MEK + Raf* <=> MEK-Raf*
   rate = k44 * x47 * x45 - kr44 * x48
45. v45: MEK-Raf* <=> MEK-P + Raf*
   rate = k45 * x48
46. v46: MEK-P + Raf* <=> MEK-P-Raf*
   rate = k44 * x49 * x45 - kr44 * x50
47. v47: MEK-P-Raf* <=> MEK-PP + Raf*
   rate = k47 * x50
48. v48: MEK-PP + Phosphatase2 <=> MEK-PP-P'ase2
   rate = k48 * x51 * x53 - kr48 * x52
49. v49: MEK-PP-P'ase2 <=> MEK-P + Phosphatase2
   rate = k49 * x52
50. v50: Phosphatase2 + MEK-P <=> MEK-P-P'ase2
   rate = k50 * x53 * x49 - kr50 * x54
51. v51: MEK-P-P'ase2 <=> MEK + Phosphatase2
   rate = k49 * x54
52. v52: ERK + MEK-PP <=> ERK-MEK-PP
   rate = k52 * x55 * x51 - kr52 * x56
53. v53: ERK-MEK-PP <=> MEK-PP + ERK-P
   rate = k53 * x56
54. v54: MEK-PP + ERK-P <=> ERK-P-MEK-PP
   rate = k52 * x51 * x57 - kr52 * x58
55. v55: ERK-P-MEK-PP <=> ERK-PP + MEK-PP
   rate = k55 * x58
56. v56: ERK-PP + Phosphotase3 <=> ERK-PP-P'ase3
   rate = k56 * x59 * x60 - kr56 * x61
57. v57: ERK-PP-P'ase3 <=> ERK-P + Phosphotase3
   rate = k57 * x61
58. v58: Phosphotase3 + ERK-P <=> ERK-P-P'ase3
   rate = k58 * x60 * x57 - kr58 * x62
59. v59: ERK-P-P'ase3 <=> ERK + Phosphotase3
   rate = k59 * x62
60. v60: EGFRi => EGFRideg
   rate = k60 * x6
61. v61: EGFi => EGFideg
   rate = k61 * x16
62. v62: EGF-EGFRi*^2 => EGF-EGFRi*^2deg
   rate = k60 * x8
63. v63: EGF-EGFRi*^2-GAP + Grb2 <=> EGF-EGFRi*^2-GAP-Grb2
   rate = k16 * x17 * x22 - kr16 * x18
64. v64: Sos + EGF-EGFRi*^2-GAP-Grb2 <=> EGF-EGFRi*^2-GAP-Grb2-Sos
   rate = k17 * x24 * x18 - kr17 * x19
65. v65: Ras-GDP + EGF-EGFRi*^2-GAP-Grb2-Sos <=> EGF-EGFRi*^2-GAP-Grb2-Sos-Ras-GDP
   rate = k18 * x26 * x19 - kr18 * x20
66. v66: EGF-EGFRi*^2-GAP-Grb2-Sos-Ras-GDP <=> Rasi-GTP + EGF-EGFRi*^2-GAP-Grb2-Sos
   rate = k19 * x20 - kr19 * x69 * x19
67. v67: Rasi-GTP* + EGF-EGFRi*^2-GAP-Grb2-Sos <=> EGF-EGFRi*^2-GAP-Grb2-Sos-Ras-GTP
   rate = k20 * x71 * x19 - kr20 * x21
68. v68: EGF-EGFRi*^2-GAP-Grb2-Sos-Ras-GTP <=> EGF-EGFRi*^2-GAP-Grb2-Sos + Ras-GDP
   rate = k21 * x21 - kr21 * x19 * x26
69. v69: Shc + EGF-EGFRi*^2-GAP <=> EGF-EGFRi*^2-GAP-Shc
   rate = k22 * x31 * x17 - kr22 * x63
70. v70: EGF-EGFRi*^2-GAP-Shc <=> EGF-EGFRi*^2-GAP-Shc*
   rate = k23 * x63 - kr23 * x64
71. v71: Grb2 + EGF-EGFRi*^2-GAP-Shc* <=> EGF-EGFRi*^2-GAP-Shc*-Grb2
   rate = k24 * x22 * x64 - kr24 * x65
72. v72: Sos + EGF-EGFRi*^2-GAP-Shc*-Grb2 <=> EGF-EGFRi*^2-GAP-Shc*-Grb2-Sos
   rate = k25 * x24 * x65 - kr25 * x66
73. v73: Ras-GDP + EGF-EGFRi*^2-GAP-Shc*-Grb2-Sos <=> EGF-EGFRi*^2-GAP-Shc*-Grb2-Sos-Ras-GDP
   rate = k18 * x26 * x66 - kr18 * x67
74. v74: EGF-EGFRi*^2-GAP-Shc*-Grb2-Sos-Ras-GDP <=> EGF-EGFRi*^2-GAP-Shc*-Grb2-Sos + Rasi-GTP
   rate = k19 * x67 - kr19 * x66 * x69
75. v75: Rasi-GTP + Raf <=> Rafi-Rasi-GTP
   rate = k28 * x69 * x41 - kr28 * x70
76. v76: Rafi-Rasi-GTP <=> Rasi-GTP* + Rafi*
   rate = k29 * x70 - kr29 * x71 * x72
77. v77: Rasi-GTP* + EGF-EGFRi*^2-GAP-Shc*-Grb2-Sos <=> EGF-EGFRi*^2-GAP-Shc*-Grb2-Sos-Ras-GTP
   rate = k20 * x71 * x66 - kr20 * x68
78. v78: EGF-EGFRi*^2-GAP-Shc*-Grb2-Sos-Ras-GTP <=> EGF-EGFRi*^2-GAP-Shc*-Grb2-Sos + Ras-GDP
   rate = k21 * x68 - kr21 * x66 * x26
79. v79: EGF-EGFRi*^2-GAP-Shc*-Grb2-Sos <=> EGF-EGFRi*^2-GAP + Shc*-Grb2-Sos
   rate = k32 * x66 - kr32 * x17 * x38
80. v80: EGF-EGFRi*^2-GAP-Grb2-Sos <=> EGF-EGFRi*^2-GAP + Grb2-Sos
   rate = k34 * x19 - kr34 * x17 * x30
81. v81: EGF-EGFRi*^2-GAP-Shc* <=> EGF-EGFRi*^2-GAP + Shc*
   rate = k37 * x64 - kr37 * x17 * x40
82. v82: EGF-EGFRi*^2-GAP-Shc*-Grb2 <=> EGF-EGFRi*^2-GAP + Shc*-Grb2
   rate = k37 * x65 - kr37 * x17 * x39
83. v83: Grb2-Sos + EGF-EGFRi*^2-GAP-Shc* <=> EGF-EGFRi*^2-GAP-Shc*-Grb2-Sos
   rate = k41 * x30 * x64 - kr41 * x66
84. v84: Phosphotase1 + Rafi* <=> Rafi*-P'ase
   rate = k42 * x44 * x72 - kr42 * x73
85. v85: Rafi*-P'ase <=> Raf + Phosphotase1
   rate = k43 * x73
86. v86: MEK + Rafi* <=> MEKi-Rafi*
   rate = k44 * x47 * x72 - kr44 * x74
87. v87: MEKi-Rafi* <=> MEKi-P + Rafi*
   rate = k45 * x74
88. v88: Rafi* + MEKi-P <=> MEKi-P-Rafi*
   rate = k44 * x72 * x75 - kr44 * x76
89. v89: MEKi-P-Rafi* <=> Rafi* + MEKi-PP
   rate = k47 * x76
90. v90: MEKi-PP + Phosphatase2 <=> MEKi-PP-P'ase2i
   rate = k48 * x77 * x53 - kr48 * x78
91. v91: MEKi-PP-P'ase2i <=> MEKi-P + Phosphatase2
   rate = k49 * x78
92. v92: Phosphatase2 + MEKi-P <=> MEKi-P-P'ase2i
   rate = k50 * x53 * x75 - kr50 * x79
93. v93: MEKi-P-P'ase2i <=> MEK + Phosphatase2
   rate = k49 * x79
94. v94: ERK + MEKi-PP <=> ERKi-MEKi-PP
   rate = k52 * x55 * x77 - kr52 * x80
95. v95: ERKi-MEKi-PP <=> ERKi-P + MEKi-PP
   rate = k53 * x80
96. v96: MEKi-PP + ERKi-P <=> ERKi-P-MEKi-PP
   rate = k52 * x77 * x81 - kr52 * x82
97. v97: ERKi-P-MEKi-PP <=> ERKi-PP + MEKi-PP
   rate = k55 * x82
98. v98: ERKi-PP + Phosphotase3 <=> ERKi-PP-P'ase3i
   rate = k56 * x83 * x60 - kr56 * x84
99. v99: ERKi-PP-P'ase3i <=> ERKi-P + Phosphotase3
   rate = k57 * x84
100. v100: Phosphotase3 + ERKi-P <=> ERKi-P-P'ase3i
   rate = k58 * x60 * x81 - kr58 * x85
101. v101: ERKi-P-P'ase3i <=> ERK + Phosphotase3
   rate = k59 * x85
102. v102: EGF-EGFR*^2-GAP <=> EGF-EGFRi*^2-GAP
   rate = k6 * x15 - kr6 * x17
103. v103: EGF-EGFR*^2-GAP-Shc <=> EGF-EGFRi*^2-GAP-Shc
   rate = k6 * x32 - kr6 * x63
104. v104: EGF-EGFR*^2-GAP-Shc* <=> EGF-EGFRi*^2-GAP-Shc*
   rate = k6 * x33 - kr6 * x64
105. v105: EGF-EGFR*^2-GAP-Grb2-Sos <=> EGF-EGFRi*^2-GAP-Grb2-Sos
   rate = k6 * x25 - kr6 * x19
106. v106: EGF-EGFR*^2-GAP-Grb2-Sos + Prot <=> EGF-EGFR*^2-GAP-Grb2-Sos-Prot
   rate = k4 * x25 * x12 - kr4 * x88
107. v107: EGF-EGFR*^2-GAP-Grb2-Sos-Prot <=> Proti + EGF-EGFRi*^2-GAP-Grb2-Sos
   rate = k5 * x88
108. v108: EGF-EGFR*^2-GAP-Grb2-Sos-Ras-GDP <=> EGF-EGFRi*^2-GAP-Grb2-Sos-Ras-GDP
   rate = k6 * x27 - kr6 * x20
109. v109: EGF-EGFR*^2-GAP-Grb2-Sos-Ras-GDP + Prot <=> EGF-EGFR*^2-GAP-Grb2-Sos-Ras-GDP-Prot
   rate = k4 * x27 * x12 - kr4 * x89
110. v110: EGF-EGFR*^2-GAP-Grb2-Sos-Ras-GDP-Prot <=> Proti + EGF-EGFRi*^2-GAP-Grb2-Sos-Ras-GDP
   rate = k5 * x89
111. v111: EGF-EGFR*^2-GAP-Grb2-Sos-Ras-GTP <=> EGF-EGFRi*^2-GAP-Grb2-Sos-Ras-GTP
   rate = k6 * x29 - kr6 * x21
112. v112: EGF-EGFR*^2-GAP-Grb2-Sos-Ras-GTP + Prot <=> EGF-EGFR*^2-GAP-Grb2-Sos-Ras-GTP-Prot
   rate = k4 * x29 * x12 - kr4 * x90
113. v113: EGF-EGFR*^2-GAP-Grb2-Sos-Ras-GTP-Prot <=> Proti + EGF-EGFRi*^2-GAP-Grb2-Sos-Ras-GTP
   rate = k5 * x90
114. v114: EGF-EGFR*^2-GAP-Shc*-Grb2 <=> EGF-EGFRi*^2-GAP-Shc*-Grb2
   rate = k6 * x34 - kr6 * x65
115. v115: EGF-EGFR*^2-GAP-Shc*-Grb2 + Prot <=> EGF-EGFR*^2-GAP-Shc*-Grb2-Prot
   rate = k4 * x34 * x12 - kr4 * x91
116. v116: EGF-EGFR*^2-GAP-Shc*-Grb2-Prot <=> Proti + EGF-EGFRi*^2-GAP-Shc*-Grb2
   rate = k5 * x91
117. v117: EGF-EGFR*^2-GAP-Shc*-Grb2-Sos <=> EGF-EGFRi*^2-GAP-Shc*-Grb2-Sos
   rate = k6 * x35 - kr6 * x66
118. v118: EGF-EGFR*^2-GAP-Shc*-Grb2-Sos + Prot <=> EGF-EGFR*^2-GAP-Shc*-Grb2-Sos-Prot
   rate = k4 * x35 * x12 - kr4 * x92
119. v119: EGF-EGFR*^2-GAP-Shc*-Grb2-Sos-Prot <=> Proti + EGF-EGFRi*^2-GAP-Shc*-Grb2-Sos
   rate = k5 * x92
120. v120: EGF-EGFR*^2-GAP-Shc*-Grb2-Sos-Ras-GDP <=> EGF-EGFRi*^2-GAP-Shc*-Grb2-Sos-Ras-GDP
   rate = k6 * x36 - kr6 * x67
121. v121: EGF-EGFR*^2-GAP-Shc*-Grb2-Sos-Ras-GDP + Prot <=> EGF-EGFR*^2-GAP-Shc*-Grb2-Sos-Ras-GDP-Prot
   rate = k4 * x36 * x12 - kr4 * x93
122. v122: EGF-EGFR*^2-GAP-Shc*-Grb2-Sos-Ras-GDP-Prot <=> Proti + EGF-EGFRi*^2-GAP-Shc*-Grb2-Sos-Ras-GDP
   rate = k5 * x93
123. v123: EGF-EGFR*^2-GAP-Shc*-Grb2-Sos-Ras-GTP <=> EGF-EGFRi*^2-GAP-Shc*-Grb2-Sos-Ras-GTP
   rate = k6 * x37 - kr6 * x68
124. v124: EGF-EGFR*^2-GAP-Shc*-Grb2-Sos-Ras-GTP + Prot <=> EGF-EGFR*^2-GAP-Shc*-Grb2-Sos-Ras-GTP-Prot
   rate = k4 * x37 * x12 - kr4 * x94
125. v125: EGF-EGFR*^2-GAP-Shc*-Grb2-Sos-Ras-GTP-Prot <=> EGF-EGFRi*^2-GAP-Shc*-Grb2-Sos-Ras-GTP + Proti
   rate = k5 * x94

Rules and equations
- Ras_GTP = x42 + x28 + x70 + x69
- MEK_PP = x51 + x77
- ERK_PP = x59 + x83
- Raf_act = x45 + x46 + x48 + x50 + x72 + x73 + x74 + x76
- SHC_P_t = x33 + x34 + x35 + x36 + x37 + x38 + x39 + x40 + x91 + x92 + x93 + x94 + x64 + x65 + x66 + x67 + x68
- EGF_EGFR_act = x5 + x7 + x15 + x23 + x25 + x27 + x29 + x32 + x33 + x34 + x35 + x36 + x37 + x88 + x89 + x90 + x91 + x92 + x93 + x94 + x8 + x11 + x17 + x18 + x19 + x20 + x21 + x63 + x64 + x65 + x66 + x67 + x68
- C = RT / (kr1 / (k1 * x1) + 1)
- k5 = {1.55 if C < 3100; 0.2 if C > 100000; otherwise C * (-1.35e-05) + 1.55}

Parameters
k1 = 0.003 peritempermin; kr1 = 0.228 permin; kr2 = 6 permin; k2 = 0.001 peritempermin; k3 = 60 permin; kr3 = 0.6 permin; k4 = 1.038e-05 peritempermin; kr4 = 0.0996 permin; k6 = 0.003 permin; kr6 = 0.3 permin; k7 = 0.003 permin; k8 = 0.0001 peritempermin
kr8 = 12 permin; k10 = 3.25581 peritempermin; kr10 = 0.66 permin; kr11 = 6 permin; k11 = 0.001 peritempermin; kr12 = 0.6 permin; k12 = 60 permin; k13 = 130.2 itemspermin; k14 = 0.0001 peritempermin; kr14 = 12 permin; k15 = 600000 permin; kr16 = 16.5 permin
k16 = 0.001 peritempermin; kr17 = 3.6 permin; k17 = 0.001 peritempermin; kr18 = 78 permin; k18 = 0.0015 peritempermin; kr19 = 1e-05 peritempermin; k19 = 30 permin; kr20 = 24 permin; k20 = 0.00021 peritempermin; k21 = 1.38 permin; kr21 = 2.2e-05 peritempermin; k22 = 0.0021 peritempermin
kr22 = 6 permin; k23 = 360 permin; kr23 = 36 permin; k24 = 0.001 peritempermin; kr24 = 33 permin; kr25 = 1.284 permin; k25 = 0.001 peritempermin; k28 = 0.0001 peritempermin; kr28 = 0.318 permin; k29 = 60 permin; kr29 = 7e-05 peritempermin; kr32 = 2.4e-05 peritempermin
k32 = 6 permin; k33 = 12 permin; kr33 = 0.0021 peritempermin; k34 = 1.8 permin; kr34 = 0.00045 peritempermin; k35 = 0.09 permin; kr35 = 0.00045 peritempermin; Vm36 = 61200 itemspermin; Km36 = 2e+14 items; k37 = 18 permin; kr37 = 9e-05 peritempermin; k40 = 0.003 peritempermin
kr40 = 3.84 permin; kr41 = 2.574 permin; k41 = 0.003 peritempermin; k42 = 0.0071 peritempermin; kr42 = 12 permin; k43 = 60 permin; kr44 = 1.0998 permin; k44 = 0.00111 peritempermin; k45 = 210 permin; k47 = 174 permin; kr48 = 48 permin; k48 = 0.00143 peritempermin
k49 = 3.48 permin; kr50 = 30 permin; k50 = 2.5e-05 peritempermin; k52 = 0.00534 peritempermin; kr52 = 1.98 permin; k53 = 960 permin; k55 = 342 permin; kr56 = 36 permin; k56 = 0.00145 peritempermin; k57 = 16.2 permin; kr58 = 30 permin; k58 = 0.0005 peritempermin
k59 = 18 permin; k60 = 0.04002 permin; k61 = 0.01002 permin; RT (total_Receptors) = 50000 items